RCOR3 (Homo sapiens): relations recorded in Comparative Toxicogenomics Database
Pathway Commons computed the links between genes from records about chemicals. Many just mean that two genes share a chemical or a treatment in the cited papers.

RCOR3 has its expression controlled by ESR2 [PMID 19059307]; INS [PMID 28628672].
RCOR3 is affected by 3-isobutyl-1-methyl-7H-xanthine [PMID 28628672]; 4,4'-sulfonyldiphenol [PMID 28628672]; Delta(9)-tetrahydrocannabinol [PMID 29691375]; Enterolactone [PMID 19167446]; FR900359 [PMID 37730182]; N(alpha)-methyl-L-tryptophan [PMID 31054353]; Selenium [PMID 19244175]; Vitamin E [PMID 19244175]; acrolein [PMID 32699268]; alpha-pinene [PMID 32699268]; bisphenol A [PMID 25181051, 28628672, 31601247, 33670352]; bisphenol F [PMID 28628672]; caffeine [PMID 35688186]; coumarin [PMID 35688186]; coumestrol [PMID 19167446]; crotonaldehyde [PMID 20471460]; dexamethasone [PMID 28628672]; ethanol [PMID 29432896]; fulvestrant [PMID 31601247]; geraniol [PMID 27683099]; hydrogen peroxide [PMID 23410634]; indometacin [PMID 28628672]; leflunomide [PMID 28988120]; menadione [PMID 23410634]; methyl methanesulfonate [PMID 23649840].
RCOR3 is affected by ozone [PMID 32699268]; raloxifene hydrochloride [PMID 19059307]; sodium arsenite [PMID 28595984, 34032870]; tamoxifen [PMID 19059307]; tert-butyl hydroperoxide [PMID 23410634]; trichostatin A [PMID 28542535]; tunicamycin [PMID 22378314]; volatile organic compound [PMID 32699268].